OptFlux repository model iRsp1095: D-Alanine, D-Glutamine and D-glutamate metabolism
Organism: an organism that the file does not name
4 reactions.

reaction | equation | compartment | EC | gene rule | PMID
branched chain amino acid: 2-keto-4-methylthiobutyrate aminotransferase | D-4-Hydroxy-2-oxoglutarate + D-Aspartate <=> L-erythro-4-Hydroxyglutamate + Oxaloacetate + H | cytosol | - | - | -
branched chain amino acid: 2-keto-4-methylthiobutyrate aminotransferase | 2-Oxoglutarate + D-Alanine <=> D-Glutamate + Pyruvate | cytosol | - | - | -
glutamate racemase | L-Glutamate <=> D-Glutamate | cytosol | - | - | -
branched chain amino acid: 2-keto-4-methylthiobutyrate aminotransferase | D-Phenylalanine + 2-Oxoglutarate <=> Phenylpyruvate + D-Glutamate | cytosol | - | - | -